MNXR160666: Metabolism (Formation/Degradation) of PheSerTrp

Reaction: L-serine (MNXM737787) + L-tryptophan (MNXM741553) + L-phenylalanine (MNXM741664) = Phenylalanyl-Seryl-Tryptophan (MNXM744842) + 2 H2O (WATER)
Mass and charge balanced.
Compounds:
- L-serine (MNXM737787; chebi:33384), C3H7NO3, charge 0, SMILES [NH3+][C@@H](CO)C(=O)[O-]
- L-tryptophan (MNXM741553; chebi:57912), C11H12N2O2, charge 0, SMILES [NH3+][C@@H](CC1=CNC2=C1C=CC=C2)C(=O)[O-]
- L-phenylalanine (MNXM741664; chebi:58095), C9H11NO2, charge 0, SMILES [NH3+][C@@H](CC1=CC=CC=C1)C(=O)[O-]
- Phenylalanyl-Seryl-Tryptophan (MNXM744842; biggM:phesertrp), C23H26N4O5, charge 0, SMILES N[C@H](CC1=CC=CC=C1)C(=O)N[C@@H](CO)C(=O)N[C@H](CC1=CNC2=C1C=CC=C2)C(=O)O
- H2O (WATER; mnx:WATER), H2O, charge 0, SMILES [H]O[H]

The same reaction in each source database:
- BiGG PHESERTRPr (Metabolism (Formation/Degradation) of PheSerTrp): L-Phenylalanine + L-Serine + L-Tryptophan = 2 H2O H2O + Phenylalanyl-Seryl-Tryptophan
- VMH PHESERTRPr: 2 Water + Phenylalanyl-Seryl-Tryptophan => L-serine + L-tryptophan + L-phenylalanine
